Bile Acids and Salts
Oryctolagus cuniculus, Comparative Toxicogenomics Database, MeSH D001647

Bile Acids and Salts results in increased activity of protein:
- NR1I2 (PMID 15718292)
